Reaction: Gly-Gln + H2O = glycine + L-glutamine
Not balanced or not checked.
Compounds:
- Gly-Gln (MNXM1093059; biggM:gly_gln)
- H2O (WATER; mnx:WATER), H2O, charge 0, SMILES [H]O[H]
- glycine (MNXM29; chebi:57305), C2H5NO2, charge 0, SMILES [NH3+]CC(=O)[O-]
- L-glutamine (MNXM37; chebi:58359), C5H10N2O3, charge 0, SMILES NC(=O)CC[C@H]([NH3+])C(=O)[O-]

The same reaction in each source database:
- BiGG: L-Glutamine + Glycine = H2O H2O + Gly-Gln

Names: Aminopeptidase

Source identifiers: BiGG AMPEP3
MetaNetX MNXR154653
